Reaction: Palmitoyl-CoA + 1-Palmitoyl-2-lysophosphatidylglycerol <-> Coenzyme A + Dipalmitoyl phosphatidylglycerol (SABIO-RK)

Homo sapiens: 1-acylglycerol-3-phosphate O-acyltransferase (EC 2.3.1.51), LCLAT1 (Q6UWP7). Source: The microsomal cardiolipin remodeling enzyme acyl-CoA lysocardiolipin acyltransferase is an acyltransferase of multiple anionic lysophospholipids (PMID 19075029).
  1-Palmitoyl-2-lysophosphatidylglycerol + Palmitoyl-CoA => Coenzyme A + Dipalmitoyl phosphatidylglycerol; recombinant; pH 7.5, 22 °C; Vmax/Km(Palmitoyl-CoA) 0.8202 l g^-1 s^-1, Km(Palmitoyl-CoA) 3.4e-05 M, concentration(1-Palmitoyl-2-lysophosphatidylglycerol) 0.0002 M, Vmax 2.788e-05 mol s^-1 g^-1, concentration(unknown compound) 0.05 mg/ml